A biosynthetic gene cluster
Organism: Pseudovibrio brasiliensis Ab134 (NCBI taxon 1898042)
Biosynthetic class: NRPS, Type I; PKS, Trans-AT type I
Locus: CP074128.1, positions 160098-203291. Evidence linking the locus to the compound: Knock-out studies
Annotation: completeness complete, quality questionable.

Genes, in cluster order
KGB56_24750 (QUS58935.1; 255 aa, + strand): 4'-phosphopantetheinyl transferase superfamily protein. predicted role: biosynthetic, additional; domain order ACPS
KGB56_24755 (QUS58936.1; 2992 aa, - strand): non-ribosomal peptide synthetase. predicted role: biosynthetic; domain order AMP-binding - Condensation_LCL - AMP-binding - PP-binding - PKS_KS(Hybrid-KS) - PKS_KR - PP-binding - Thioesterase
KGB56_24760 (QUS58937.1; 1372 aa, - strand): non-ribosomal peptide synthetase. predicted role: biosynthetic; domain order Condensation_LCL - AMP-binding - PCP - Thioesterase
KGB56_24765 (QUS58938.1; 3467 aa, - strand): amino acid adenylation domain-containing protein. predicted role: biosynthetic; domain order Condensation_LCL - AMP-binding - PCP - Condensation_LCL - AMP-binding - PCP - Heterocyclization - AMP-binding - PP-binding
KGB56_24770 (QUS58939.1; 2765 aa, - strand): amino acid adenylation domain-containing protein. predicted role: biosynthetic; domain order AMP-binding - PCP - Condensation_LCL - AMP-binding - PCP - Condensation_Dual - AMP-binding - PCP
KGB56_24775 (QUS58940.1; 413 aa, + strand): MFS transporter. predicted role: transport
KGB56_24780 (QUS58941.1; 348 aa, + strand): GSCFA domain-containing protein
KGB56_24785 (QUS58942.1; 237 aa, + strand): hypothetical protein
KGB56_24790 (QUS58943.1; 210 aa, + strand): hypothetical protein
KGB56_24795 (QUS58944.1; 303 aa, + strand): TauD/TfdA family dioxygenase. predicted role: biosynthetic, additional; domain order TauD
KGB56_24800 (QUS58945.1; 410 aa, - strand): MFS transporter. predicted role: transport
KGB56_24805 (QUS58946.1; 157 aa, - strand): GNAT family N-acetyltransferase. EC 2.3.1.-
KGB56_24810 (QUS58947.1; 345 aa, - strand): ABC transporter substrate-binding protein
KGB56_24815 (QUS58948.1; 461 aa, - strand): HAMP domain-containing histidine kinase. predicted role: regulatory
KGB56_24820 (QUS58949.1; 221 aa, - strand): response regulator transcription factor. predicted role: regulatory

Assembly line
Modules named Unk have no recorded position, so they may be out of order or listed twice.
Module Unk01 on KGB56_24770 (NRPS type1): adenylation selecting tyrosine [Structure-based inference [PMID 33961724]]
Module Unk02 on KGB56_24770 (NRPS type1): adenylation selecting threonine [Structure-based inference [PMID 33961724]]
Module Unk03 on KGB56_24770 (NRPS type1): adenylation selecting alanine, glycine [Structure-based inference; Mass spectrometry]
Module Unk04 on KGB56_24765 (NRPS type1): adenylation selecting arginine [Structure-based inference [PMID 33961724]]
Module Unk05 on KGB56_24765 (NRPS type1): adenylation selecting proline [Structure-based inference [PMID 33961724]]
Module Unk06 on KGB56_24765 (NRPS type1): adenylation selecting cysteine [Structure-based inference [PMID 33961724]]
Module Unk07 on KGB56_24760 (NRPS type1): adenylation selecting glutamine [Structure-based inference [PMID 33961724]]
Module Unk08 on KGB56_24755 (NRPS type1): adenylation selecting valine, leucine, isoleucine [Structure-based inference; Mass spectrometry]
Module Unk09 on KGB56_24755 (NRPS type1): adenylation selecting proline [Structure-based inference [PMID 33961724]]

References: doi:10.1002/ange.202017320, PMID 33961724

This cluster makes pseudovibriamide A1, pseudovibriamide B1, pseudovibriamide A2, pseudovibriamide A3 and 8 more (MIBiG BGC0002123).

Compounds
pseudovibriamide A1: C36H49N11O11S, 844.3389 Da; SMILES C/C=C(\NC(=O)N[C@@H](CC1=CC=C(O)C=C1)C(=O)O)C(=O)N[C@@H](C)C(=O)N[C@@H](CCCN=C(N)N)C(=O)N1CCC[C@H]1C1=NC(C(=O)N[C@@H](CCC(N)=O)C(=O)O)=CS1; structure evidence: NMR; Mass spectrometry; database ids npatlas:NPA033259
pseudovibriamide B1: C51H73N13O16S, 1156.5106 Da; SMILES C/C=C(\NC(=O)N[C@@H](CC1=CC=C(O)C=C1)C(=O)O)C(=O)N[C@@H](C)C(=O)N[C@@H](CCCN=C(N)N)C(=O)N1CCC[C@H]1C1=NC(C(=O)N[C@@H](CCC(N)=O)C(=O)OC(CC(=O)O)C2C(OC(=O)CC)CCN2C(=O)[C@@H](N)C(C)C)=CS1; structure evidence: NMR; Mass spectrometry; database ids npatlas:NPA033265
pseudovibriamide A2: C36H47N11O10S, 826.3311 Da; SMILES C/C=C(/C(=O)N[C@@H](C)C(=O)N[C@@H](CCCN=C(N)N)C(=O)N1CCC[C@H]1C1=NC(C(=O)N[C@@H](CCC(N)=O)C(=O)O)=CS1)N1C(=O)N[C@@H](CC2=CC=C(O)C=C2)C1=O; structure evidence: NMR; Mass spectrometry; database ids npatlas:NPA033260
pseudovibriamide A3: SMILES C/C=C(\NC(=O)N[C@@H](CC1=CC=C(O)C=C1)C(=O)O)C(=O)NCC(=O)N[C@@H](CCCN=C(N)N)C(=O)N1CCC[C@H]1C1=NC(C(=O)N[C@@H](CCC(N)=O)C(=O)O)=CS1; database ids npatlas:NPA033261
pseudovibriamide A4: SMILES C/C=C(/C(=O)NCC(=O)N[C@@H](CCCN=C(N)N)C(=O)N1CCC[C@H]1C1=NC(C(=O)N[C@@H](CCC(N)=O)C(=O)O)=CS1)N1C(=O)N[C@@H](CC2=CC=C(O)C=C2)C1=O; database ids npatlas:NPA033262
pseudovibriamide B2: SMILES C/C=C(\NC(=O)N[C@@H](CC1=CC=C(O)C=C1)C(=O)O)C(=O)N[C@@H](C)C(=O)N[C@@H](CCCN=C(N)N)C(=O)N1CCC[C@H]1C1=NC(C(=O)N[C@@H](CCC(N)=O)C(=O)OC(CC(=O)O)C2C(OC(=O)CC)CCN2C(=O)[C@@H](N)C(C)CC)=CS1; database ids npatlas:NPA033266
pseudovibriamide A5: SMILES C/C=C(\NC(=O)N[C@@H](CC1=CC=C(O)C=C1)C(=O)OC)C(=O)N[C@@H](C)C(=O)N[C@@H](CCCN=C(N)N)C(=O)N1CCC[C@H]1C1=NC(C(=O)N[C@@H](CCC(N)=O)C(=O)O)=CS1; database ids npatlas:NPA033263
pseudovibriamide A6: SMILES C/C=C(\NC(=O)N[C@@H](CC1=CC=C(O)C=C1)C(=O)O)C(=O)N[C@@H](C)C(=O)N[C@@H](CCCN=C(N)N)C(=O)N1CCC[C@H]1C1=NC(C(=O)N[C@@H](CCC(N)=O)C(=O)OC)=CS1; database ids npatlas:NPA033264
pseudovibriamide B3: SMILES C/C=C(\NC(=O)N[C@@H](CC1=CC=C(O)C=C1)C(=O)O)C(=O)N[C@@H](C)C(=O)N[C@@H](CCCN=C(N)N)C(=O)N1CCC[C@H]1C1=NC(C(=O)N[C@@H](CCC(N)=O)C(=O)OC(CC(=O)O)C2C(OC(=O)CC)CCN2C(=O)[C@@H](N)CC(C)C)=CS1; database ids npatlas:NPA033267
pseudovibriamide B4: SMILES C/C=C(\NC(=O)N[C@@H](CC1=CC=C(O)C=C1)C(=O)O)C(=O)NCC(=O)N[C@@H](CCCN=C(N)N)C(=O)N1CCC[C@H]1C1=NC(C(=O)N[C@@H](CCC(N)=O)C(=O)OC(CC(=O)O)C2C(OC(=O)CC)CCN2C(=O)[C@@H](N)C(C)C)=CS1; database ids npatlas:NPA033258
pseudovibriamide B6: SMILES C/C=C(/C(=O)N[C@H](C)C(=O)N[C@@H](CCCN=C(N)N)C(=O)N1CCC[C@H]1C1=NC(C(=O)N[C@@H](CCC(N)=O)C(=O)OC(CC(=O)O)C2C(OC(=O)CC)CCN2C(=O)[C@@H](N)CC(C)C)=CS1)N1C(=O)N[C@@H](CC2=CC=C(O)C=C2)C1=O; database ids npatlas:NPA033269
pseudovibriamide B5: SMILES C/C=C(/C(=O)N[C@H](C)C(=O)N[C@@H](CCCN=C(N)N)C(=O)N1CCC[C@H]1C1=NC(C(=O)N[C@@H](CCC(N)=O)C(=O)OC(CC(=O)O)C2C(OC(=O)CC)CCN2C(=O)[C@@H](N)C(C)CC)=CS1)N1C(=O)N[C@@H](CC2=CC=C(O)C=C2)C1=O; database ids npatlas:NPA033268